EC 4.1.2.26: phenylserine aldolase

Other names: L-threo-3-phenylserine benzaldehyde-lyase
Class: Lyases (EC 4.-.-.-) > Carbon-carbon lyases (EC 4.1.-.-) > Aldehyde-lyases (EC 4.1.2.-)
Reaction catalysed:
- L-threo-3-phenylserine = benzaldehyde + glycine
Rhea reactions: L-threo-3-phenylserine = benzaldehyde + glycine (RHEA:21712)
